Organism: Homo sapiens
Source: UniProt keyword, keyword

Members (22):
ANKS6, CEP164, CEP290, CEP83, DCDC2, GLIS2, INVS, IQCB1, MAPKBP1, NEK8, NPHP1, NPHP3, NPHP4, SDCCAG8, SLC41A1, TMEM67, TRAF3IP1, TTC21B, UMOD, WDR19, XPNPEP3, ZNF423

Category: Nephronophthisis